tetraprenyl-beta-curcumene (cpd24287) in ModelSEED biochemistry

formula C35H56, charge 0, mass 476.0; SMILES CC(C)=CCC/C(C)=C/CC/C(C)=C/CC/C(C)=C/CC/C(C)=C/CC[C@@H](C)C1=CCC(C)=CC1; InChIKey JNKLTDAEXGOBGE-NLSUEFBUSA-N

Synonyms: (R)-tetraprenyl-beta-curcumene; 1-methyl-4-[(2R,5E,9E,13E,17E)-6,10,14,18,22-pentamethyltricosa-5,9,13,17,21-pentaen-2-yl]cyclohexa-1,4-diene; all-trans-(R)-tetraprenyl-beta-curcumene

KEGG C20276; MetaCyc CPD-14310; ChEBI 64801

Formed in:
- all-trans-Heptaprenyl diphosphate => PPi + tetraprenyl-beta-curcumene (rxn23598, EC 4.2.3.-, 4.2.3.130)
Consumed in:
- H2O + tetraprenyl-beta-curcumene => sporulenol (rxn23595, EC 4.2.1.-, 4.2.1.137)
- H2O + tetraprenyl-beta-curcumene => Sporulenol (rxn40115, EC 4.2.1.137)